L-arginine biosynthesis in Clostridium botulinum (strain ATCC 19397 / Type A)

Class: Amino-acid biosynthesis

Regulator: Arginine repressor, gene argR (CLB_1815), UniProt A7FUT4
  Location: Cytoplasm
  Function: Regulates arginine biosynthesis genes.

Sub-pathway: L-arginine from L-ornithine and carbamoyl phosphate
Step 2 of 3: Argininosuccinate synthase, gene argG (CLB_2612), UniProt A7FWU6, EC 6.3.4.5
  L-citrulline + L-aspartate + ATP = 2-(N(omega)-L-arginino)succinate + AMP + diphosphate + H(+) [RHEA:10932]
  Location: Cytoplasm
  Evidence for the pathway: by sequence model
Step 3 of 3: Argininosuccinate lyase, gene argH (CLB_2611), UniProt A7FWU5, EC 4.3.2.1
  2-(N(omega)-L-arginino)succinate = fumarate + L-arginine [RHEA:24020]
  Location: Cytoplasm
  Evidence for the pathway: by sequence model
